Betaine biosynthesis via choline pathway in Staphylococcus aureus (strain Mu3 / ATCC 700698)

Class: Amine and polyamine biosynthesis

Sub-pathway: betaine aldehyde from choline (cytochrome c reductase route)
Step 1 of 1: Oxygen-dependent choline dehydrogenase, gene betA (SAHV_2596), UniProt A7X6Z3, EC 1.1.99.1, 1.2.1.8
  choline + A = betaine aldehyde + AH2 [RHEA:17433]
  betaine aldehyde + NAD(+) + H2O = glycine betaine + NADH + 2 H(+) [RHEA:15305]
  Cofactors: FAD
  Evidence for the pathway: by sequence model
